Automatic matches of the figure's words to Homo sapiens gene names (unchecked): SIRT1, SUCO, SLC25A33, NAMPT, SLC17A1, NMNAT1

Caption: NAD biosynthetic pathways in yeast, invertebrates, and mammals. (A) The NAD biosynthetic pathways in the budding yeast Saccharomyces cerevisiae and invertebrates, such as C. elegans and Drosophila. PNC1, NPT1, NMA1 and NMA2, QNS1, and QPT1 are nicotinamidase, nicotinic acid phosphoribosyltransferase, nicotinic acid mononucleotide adenylyltransferase 1 and 2, NAD synthetase, and quinolinic acid phosphoribosyltransfease, respectively. Only SIR2 is shown as a representative NAD-dependent protein deacetylase. NIC, nicotinamide; NA, nicotinic acid; NaMN, nicotinic acid mononucleotide. B) The NAD biosynthetic pathways in mammals. The de novo pathway and the NAD biosynthetic pathway from nicotinic acid are evolutionarily conserved, while the NAD biosynthetic pathway from nicotinamide (red arrows) is vertebrate-specific and mediated by nicotinamide phosphoribosyltransferase (NAMPT). Nicotinamide is the main precursor for NAD biosynthesis in mammals. While multiple enzymes break NAD into nicotinamide and ADP-ribose, only SIRT1 is shown here. NMN, nicotinamide mononucleotide. C) The reaction catalyzed by NAMPT. PPi, inorganic pyrophosphate.
Paper: Therapeutic potential of SIRT1 and NAMPT-mediated NAD biosynthesis in type 2 diabetes. Shin-ichiro Imai, et al. Front Biosci. ;14:2983-2995. PMC2734392, F3
Pathway figure: NAD biosynthetic pathways in yeast, invertebrates, and mammals
